Organism: Homo sapiens

Complexes listed under this subunit:
1. [this subunit] x2 [PDB; PDB:2ht9]

Subunit: GLRX2